pias4a (ZFIN:ZDB-GENE-040426-2734)
Organism: Danio rerio
Type: Gene Ontology causal activity model

Annotated activities:
- pias4a acts causally upstream of or within negative regulation of type I interferon production [mutant phenotype: PMID 22345667]
- pias4a acts causally upstream of or within negative regulation of type I interferon-mediated signaling pathway [mutant phenotype: PMID 22345667]
Other statements:
- pias4a (located in nucleus) [direct assay: PMID 22345667]